Lyrm7 (MGI:MGI:1922780)
Organism: Mus musculus
Type: Gene Ontology causal activity model

Annotated activities:
- Lyrm7 has no recorded molecular function [GO_REF:0000015]
Other statements:
- Lyrm7 (located in mitochondrion) [PMID 18614015]